Arabidopsis thaliana: enzymatic reactions outside pathways, EC 5.4

Source: AraCyc

Reactions:
- a uridine65 in tRNA => a pseudouridine65 in tRNA (EC 5.4.99.26; RXN-11840)
   enzyme: tRNA pseudouridine(65) synthase, encoded by AT1G56345
- uridine2605 in 23S rRNA => a pseudouridine2605 in 23S rRNA (EC 5.4.99.22; RXN-11836)
   enzyme: 23S rRNA pseudouridine(2605) synthase, encoded by AT2G39140
- uridine955/2504/2580 in 23S rRNA => a pseudouridine955/2504/2580 in 23S rRNA (EC 5.4.99.24; RXN-11838)
   enzyme: 23S rRNA pseudouridine(955/2504/2580) synthase, encoded by AT1G78910, AT3G19440
- N5-carboxyaminoimidazole ribonucleotide => 5-amino-1-(5-phospho-D-ribosyl)imidazole-4-carboxylate (EC 5.4.99.18; RXN0-743)
   enzyme: 5-(carboxyamino)imidazole ribonucleotide mutase, encoded by AT1G03905
- (3S)-2,3-epoxy-2,3-dihydrosqualene <=> tirucalla-7,24-diene-3β-ol (EC 5.4.99.56; RXN-12326)
   enzyme: tirucalladienol synthase, encoded by AT3G29255, AT5G36150
- uridine746 in 23S rRNA <=> a pseudouridine746 in 23S rRNA (EC 5.4.99.29; RXN-11843)
   enzyme: 23S rRNA pseudouridine(746) synthase, encoded by AT4G21770
- a 23S rRNA uridine1911/1915/1917 => a pseudouridine1911/1915/1917 in 23S rRNA (EC 5.4.99.23; RXN-11837)
   enzyme: 23S rRNA pseudouridine(1911/1915/1917) synthase, encoded by AT1G76050
- a uridine in mRNA => a pseudouridine in mRNA (EC 5.4.99; RXN3O-9966)
   enzyme: enzyme, encoded by AT1G20370, AT1G76120
- lactose <=> allolactose (EC 5.4.1; RXN0-5363)
   enzyme: beta-galactosidase, encoded by AT4G35010, AT1G31740, AT2G16730, AT5G63800, AT5G56870, AT5G20710
- uridine2457 in 23S rRNA => a pseudouridine2457 in 23S rRNA (EC 5.4.99.20; RXN-11834)
   enzyme: 23S rRNA pseudouridine(2457) synthase, encoded by AT3G43340
- UDP-β-L-arabinofuranose <=> UDP-β-L-arabinopyranose (EC 5.4.99.30; RXN-11552)
   enzyme: UDP-L-arabinose mutase, encoded by RGP2 (AT5G15650); located in cytosol, Golgi apparatus; evidence: PMID 21478444, 17071651. Note: RGP2 is a UDP-arabinose mutase that catalyzes the interconversion between the pyranose and furanose forms of UDP-L-arabinose, based on in vitro assays using tagged recombinant enzyme. In addition, rgp2-2 mutants that lack RGP2 transcripts also lack UDP-arabinose mutase activity [PMID 21478444]. Recombinant RGP2 has much lower activity against UDP-β-L-arabinopyranose than against UDP-β-L-arabinofuranose. In addition, RGP2 does not accept UDP-Gal, UDP-Xyl, UDP-Glc, UDP-Man, or GDP-Fuc as substrates [PMID 21478444]. Fluorescently tagged versions of RGP2 are found in the cytosol and associated with Golgi vesicles when expressed in Arabidopsis plants. This protein may be part of a complex and it can be shown to associate with at least three of the four other related members of the RGP family (RGP1, RGP4, and RGP5) from Arabidopsis. The subunit composition of RGP complexes in planta has not yet been determined [PMID 21478444]. Interestingly, RGP2 appears to contribute to the process of male gametophyte development because rgp1/rgp2 double mutants have arrested pollen mitosis [PMID 17071651].
   enzyme: UDP-arabinopyranose mutase, encoded by AT5G50750, AT5G16510
   enzyme: UDP-β-L-arabinose mutase, encoded by RGP1 (AT3G02230); located in cytosol, Golgi apparatus; evidence: PMID 21478444, 17071651. Note: RGP1 is a UDP-arabinose mutase that catalyzes the interconversion between the pyranose and furanose forms of UDP-L-arabinose, based on in vitro assays using tagged recombinant enzyme. In addition, rgp1-1 mutants that lack RGP1 transcripts also lack UDP-arabinose mutase activity [PMID 21478444]. Recombinant RGP1 has much lower activity against UDP-β-L-arabinopyranose than against UDP-β-L-arabinofuranose. In addition, RGP1 does not accept UDP-Gal, UDP-Xyl, UDP-Glc, UDP-Man, or GDP-Fuc as substrates [PMID 21478444]. Fluorescently tagged versions of RGP1 are found in the cytosol and associated with Golgi vesicles when expressed in Arabidopsis plants. This protein may be part of a complex and it can be shown to associate with the four other related members of the RGP family (RGP2, RGP3, RGP4, and RGP5) from Arabidopsis. These different complexes all were active against UDP-β-L-arabinofuranose, but the subunit composition of RGP complexes in planta has not been determined [PMID 21478444]. Interestingly, RGP1 appears to contribute to the process of male gametophyte development because rgp1/rgp2 double mutants have arrested pollen mitosis [PMID 17071651].
   enzyme: UDP-L-arabinose mutase, encoded by RGP3 (AT3G08900); located in cytosol, Golgi apparatus; evidence: PMID 21478444. Note: RGP3 is a UDP-arabinose mutase that catalyzes the formation of the pyranose form of UDP-L-arabinose from the furanose form, based on in vitro assays using tagged recombinant enzyme [PMID 21478444]. Recombinant RGP3 has much lower activity against UDP-β-L-arabinopyranose than against UDP-β-L-arabinofuranose. In addition, RGP3 does not accept UDP-Gal, UDP-Xyl, UDP-Glc, UDP-Man, or GDP-Fuc as substrates [PMID 21478444]. Fluorescently tagged versions of RGP3 are found in the cytosol and associated with Golgi vesicles when expressed in tobacco. This protein may be part of a complex and it can be shown to associate with RGP1 from Arabidopsis, but the precise nature and subunit composition of RGP complexes in planta has not yet been determined [PMID 21478444].
